Curated chemical-gene interactions, Comparative Toxicogenomics Database
Organism: Homo sapiens

Effects on cell and tissue processes:
- the compound results in increased micronucleus organization, in Spleen, Cell Line (PMID 32050487)

Compound: 1-(5-chloropentyl)-3-(1-naphthoyl)indole (MeSH C000605612)
